Pathway figure: Conceptual model how soil S status affects GSL accumulation in Brassica crops
Paper: Fire and Brimstone: Molecular Interactions between Sulfur and Glucosinolate Biosynthesis in Model and Crop Brassicaceae. Priyakshee Borpatragohain, et al. Front Plant Sci. 2016;7:1735. PMC5116641, F6
Possible Homo sapiens genes, matched automatically to the figure's text: GSTM3, GSTA4, GSTM1, GSTP1, GSTT2, GSTM2, GSTK1, GSTT2B, CTSA, GSTA3, GSTA2, MYC, FHL1, GSTM5, GSTZ1, GSTM4, GSTO2, GSTA1, MYB, GSTA5, GSTO1

Caption: A conceptual model how soil S status affects GSL accumulation in Brassica crops. Under S deficiency, the SLIM1 TF can down regulate the expression of key GSL biosynthesis enzymes (MAMS, CYP79Bs, and CYP83Bs) and MYB TFs (; ). Further investigation needed to understand the complete picture of regulation of MYBs targeting indole GSL biosynthesis (MYB34, MYB51, MYB 122) and aliphatic GSL synthesis (MYB28, MYB 29, MYB76) by SLIM1 under different S conditions. In contrast, under S deficient conditions SLIM1 can also upregulate the expression of SULTRs and miR395, as well as the GSL hydrolysis enzyme (myrosinase) (). In addition, upregulation of miR395 via SLIM1 under S deficiency can increase the expression of SULTRs and lead to enhanced uptake of sulfate from soil. SLIM1 can also down-regulate the expression of ATPS in the first step of S assimilation () which can affect the availability of Cys and PAPS for GSL biosynthesis. Sulfur deficiency has been suggested as a negative regulator of SOTs, C-S lyases, GST and AOPs enzymes of the GSL biosynthesis pathway (), although additional signaling molecules may be involved in this regulation. Moreover, we would expect the presence of additional signaling molecules and TFs, which can regulate both systems (S assimilation and GSL biosynthesis) under S deficiency or varying S levels of the primary source (soil). As seeds are the ultimate sink for GSLs, optimizing the external application of S fertilizer and identifying the role of tissue-specific genes of GSL biosynthesis under different S levels would provide scope for manipulation of seed GSL levels in brassicas. Primary and secondary sources and sinks for S and GSLs are shown as indicated as in Figure . Shapes in green indicate sources and sinks related to the sulfate system whereas shapes in blue indicate the GSL system. Rectangular shapes indicate primary sources, triangles indicate secondary sources whereas stars indicate primary sinks and diamonds indicate secondary sinks.
